Organism: Oceanobacillus iheyensis (strain DSM 14371 / CIP 107618 / JCM 11309 / KCTC 3954 / HTE831)

Sub-pathway: protein N(6)-(lipoyl)lysine from octanoyl-[acyl-carrier-protein]
Member: Lipoyl synthase, gene lipA (OB1284), UniProt Q8ERL8, EC 2.8.1.8
  [[Fe-S] cluster scaffold protein carrying a second [4Fe-4S](2+) cluster] + N(6)-octanoyl-L-lysyl-[protein] + 2 oxidized [2Fe-2S]-[ferredoxin] + 2 S-adenosyl-L-methionine + 4 H(+) = [[Fe-S] cluster scaffold protein] + N(6)-[(R)-dihydrolipoyl]-L-lysyl-[protein] + 4 Fe(3+) + 2 hydrogen sulfide + 2 5'-deoxyadenosine + 2 L-methionine + 2 reduced [2Fe-2S]-[ferredoxin] [RHEA:16585]
  Cofactors: [4Fe-4S] cluster
  Location: Cytoplasm
  Evidence for the pathway: by sequence model
Member: Octanoyl-[GcvH]:protein N-octanoyltransferase, gene lipL (OB3021), UniProt Q8EM39, EC 2.3.1.204
  N(6)-octanoyl-L-lysyl-[glycine-cleavage complex H protein] + L-lysyl-[lipoyl-carrier protein] = N(6)-octanoyl-L-lysyl-[lipoyl-carrier protein] + L-lysyl-[glycine-cleavage complex H protein] [RHEA:20213]
  Evidence for the pathway: by sequence model
Member: Octanoyltransferase LipM, gene lipM (OB1283), UniProt Q8ERL9, EC 2.3.1.181
  octanoyl-[ACP] + L-lysyl-[protein] = N(6)-octanoyl-L-lysyl-[protein] + holo-[ACP] + H(+) [RHEA:17665]
  Function: Catalyzes the transfer of endogenously produced octanoic acid from octanoyl-acyl-carrier-protein onto the lipoyl domain of GcvH, an intermediate carrier during protein lipoylation.
  Evidence for the pathway: by sequence model

Pathway: protein lipoylation via endogenous pathway (protein modification) in Oceanobacillus iheyensis (strain DSM 14371 / CIP 107618 / JCM 11309 / KCTC 3954 / HTE831).
